mts (ZFIN:ZDB-GENE-070117-1553)
Organism: Danio rerio
Type: Gene Ontology causal activity model

Annotated activities:
- ZDB-GENE-070117-1553 acts causally upstream of or within blood vessel development [mutant phenotype: PMID 17531218]